Heme O biosynthesis in Pseudomonas syringae pv. syringae (strain B728a)

Class: Porphyrin-containing compound metabolism

Sub-pathway: heme O from protoheme
Step 1 of 1: Protoheme IX farnesyltransferase, gene cyoE (Psyr_1145), UniProt Q4ZXC3, EC 2.5.1.141
  heme b + (2E,6E)-farnesyl diphosphate + H2O = Fe(II)-heme o + diphosphate [RHEA:28070]
  Location: Cell inner membrane; Multi-pass membrane protein
  Evidence for the pathway: by sequence model
